AP5Z1 (KIAA0415)
Signalling relations curated in SPIKE. Organism: Homo sapiens.

- Interacts with: YWHAB [PMID 15324660]; MDFI (Y2H) [PMID 16189514]